Type: antibody

Targets:
delta like canonical Notch ligand 4 (antibody, binding, selective; human; PMID 38861293)
VEGFA (antibody, binding, selective; human; PMID 38861293)

Ligand: tovecimig